6-Deoxydihydrokalafungin + Reduced FMN + Oxygen <=> Dihydrokalafungin + FMN + H2O
KEGG reaction R09314

Equation
6-Deoxydihydrokalafungin + Reduced FMN + Oxygen <=> Dihydrokalafungin + FMN + H2O

Compounds
* H2O (C00001, H2O)
* Oxygen (C00007, O2)
* FMN (C00061, C17H21N4O9P)
* Reduced FMN (C01847, C17H23N4O9P)
* 6-Deoxydihydrokalafungin (C12435, C16H16O5)
* Dihydrokalafungin (C12436, C16H14O6)

Substrate-product pairs
* FMN / Reduced FMN (RC00126)
* 6-Deoxydihydrokalafungin / Dihydrokalafungin (RC01675)

Pathways
* Biosynthesis of type II polyketide products (map01057)
* Metabolic pathways (map01100)
* Biosynthesis of secondary metabolites (map01110)

Modules
* Dihydrokalafungin biosynthesis, octaketide => dihydrokalafungin (M00779)

Enzymes
* (EC 1.14.14.-)

Orthologs
* two-component flavin-dependent monooxygenase (actVA5, K14630)

Comment
* C6 oxygenation, FMN-dependent monooxygenase
